Ortholog: anaphase-promoting complex subunit 10
KEGG ortholog K03357
Symbol: APC10, ANAPC10, DOC1

[Pathways]
  Cell cycle (map04110)
  Cell cycle - yeast (map04111)
  Meiosis - yeast (map04113)
  Oocyte meiosis (map04114)
  Ubiquitin mediated proteolysis (map04120)
  Progesterone-mediated oocyte maturation (map04914)
  Human T-cell leukemia virus 1 infection (map05166)

[Functional classification]
  KEGG Orthology (KO) > Brite Hierarchies > Protein families: genetic information processing > Ubiquitin system
  KEGG Orthology (KO) > Brite Hierarchies > Protein families: genetic information processing > Chromosome and associated proteins
  Ubiquitin system > Ubiquitin ligases (E3) > Multi subunit type E3 > APC/C > Other subunits
  Chromosome and associated proteins > Eukaryotic type > Sister chromatid separation proteins > APC/C complex

[Genes in model organisms]
  Homo sapiens (human): ANAPC10
  Mus musculus (house mouse): Anapc10
  Drosophila melanogaster (fruit fly): APC10
  Caenorhabditis elegans (nematode): apc-10, Y48G1C.12
  Saccharomyces cerevisiae (budding yeast): DOC1
  Arabidopsis thaliana (thale cress): APC10
  Rattus norvegicus (rat): Anapc10
  Danio rerio (zebrafish): anapc10
  Schizosaccharomyces pombe (fission yeast): apc10
  Oryza sativa japonica (Japanese rice): 4339716

[Cross-references]
  COG: COG5156

[References]
  Grossberger R et al. Characterization of the DOC1/APC10 subunit of the yeast and the human anaphase-promoting complex. J Biol Chem 274:14500-7 (1999) doi:10.1074/jbc.274.20.14500
